OptFlux repository model iAbaylyiV4: L-tyrosine degradation I
Organism: Acinetobacter baylyi ADP1
1 reaction and 1 gene.
The model file names no subsystems; reactions are grouped by the subsystem or pathway that their identifiers have in BiGG, VMH, KEGG or MetaCyc, so a group may be only a fragment of its pathway.

reaction | equation | compartment | EC | gene rule | PMID
fumarylacetoacetase | h2o + 4-fumaryl-acetoacetate <-> fumarate + acetoacetate | cytosol | - | ACIAD_RS08345 | -